Relations of Homo sapiens HSF2 in Comparative Toxicogenomics Database, through Pathway Commons
This database curates links between chemicals and genes. Its gene-to-gene pairs are inferred by rule, often only because both genes are linked to the same chemical, so the cited papers may not show a direct effect.

HSF2 controls expression of KLRC3 [PMID 17395694]; ZFAND2A [PMID 24619424].
HSF2 has its expression controlled by NOG [PMID 27188386].
HSF2 has its state changed by ADIPOQ [PMID 17395694, 19081562]; AKR1C3 [PMID 17395694, 19010312, 20036328]; BMP15 [PMID 17395694, 22366471]; BMP2 [PMID 17395694, 23313114]; CGA [PMID 17395694, 19501113, 20378682, 22451503]; CGB3 [PMID 8263139, 17395694, 18191855, 19368227, 20130263, 22429990 and 2 more]; CGB5 [PMID 8263139, 17395694, 18191855, 19368227, 20130263, 22429990 and 2 more]; CGB8 [PMID 8263139, 17395694, 18191855, 19368227, 20130263, 22429990 and 2 more]; COMT [PMID 15288375, 17395694]; CYP19A1 [PMID 9435150, 16024248, 16030167, 16054388, 16569475, 17395694 and 4 more]; CYP1A1 [PMID 17395694, 31374317]; CYP2C19 [PMID 9714305, 17395694]; ESR1 [PMID 16061840, 17395694]; ESRRA [PMID 17395694, 20351196]; FGF8 [PMID 17395694]; FGF9 [PMID 17395694, 22798350]; FSHB [PMID 8263139, 17028438, 17395694, 18535249, 19081562, 19501113 and 12 more]; GDF9 [PMID 17395694, 22366471]; HSD17B1 [PMID 16054388, 17395694, 18855374]; HSD17B12 [PMID 16166196, 17280614, 17395694, 17641292]; HSD17B2 [PMID 16054388, 17395694]; HSD17B4 [PMID 16054388, 17395694]; HSD17B7 [PMID 16054388, 17395694]; IGF1 [PMID 17395694, 17656051, 19081562, 21239528, 21315524, 22798350 and 2 more]; IGF2 [PMID 17395694, 24055520].
HSF2 has its state changed by LHB [PMID 8263139, 17395694, 19394185, 23433069]; NAMPT [PMID 17395694, 23315983]; PRL [PMID 2943108, 12650681, 17395694]; SULT1E1 [PMID 17395694]; TGFB1 [PMID 17395694, 18635743]; TNF [PMID 16030167, 17395694].
HSF2 is affected by 17beta-estradiol [PMID 17395694]; Arsenic Trioxide [PMID 25258189]; CGP 52608 [PMID 28238834]; N(alpha)-methyl-L-tryptophan [PMID 31054353]; N-benzyloxycarbonyl-L-leucyl-L-leucyl-L-leucinal [PMID 11893605]; Zinc deficiency [PMID 22171008]; all-trans-retinoic acid [PMID 33167477]; bortezomib [PMID 24619424]; cobalt dichloride [PMID 19320972, 19376846, 24386269]; copper(II) oxide [PMID 22077320]; copper(II) sulfate [PMID 19549813, 19789285]; cyclosporin A [PMID 20106945]; dicrotophos [PMID 28302478]; dorsomorphin [PMID 27188386]; doxorubicin [PMID 29803840]; entinostat [PMID 27188386]; lactacystin [PMID 11893605]; methylmercury chloride [PMID 28001369]; phenylmercury acetate [PMID 26272509, 27188386]; sodium arsenite [PMID 12016162, 30186748]; thimerosal [PMID 27188386]; trichostatin A [PMID 24935251, 26272509, 27188386]; valproic acid [PMID 23179753, 25979313, 27188386, 29154799].
HSF2 is in a complex with ESR1; RORA.